9-phenanthrol
Mus musculus, Comparative Toxicogenomics Database, MeSH C091375

Interactions in context:
- 9-phenanthrol inhibits the reaction [Lipopolysaccharides results in increased expression of FTH1 mRNA] (PMID 27246103)
- 9-phenanthrol inhibits the reaction [Lipopolysaccharides affects the localization of NFATC1 protein] (PMID 27246103)
- 9-phenanthrol inhibits the reaction [Lipopolysaccharides results in increased expression of NOS2 mRNA] (PMID 27246103)
- 9-phenanthrol inhibits the reaction [Lipopolysaccharides results in increased expression of NOS2 protein] (PMID 27246103)
- 9-phenanthrol binds to and affects the activity of NR1I2 protein (PMID 33049310)
- 9-phenanthrol binds to and affects the activity of PPARG protein (PMID 33049310)
- 9-phenanthrol inhibits the reaction [Glutamic Acid results in increased activity of TRPM4 protein] (PMID 25047048)

Effects on cell and tissue processes:
- 9-phenanthrol affects action potential, in Heart Atria (PMID 23954346)
- 9-phenanthrol affects action potential, in Heart Atria, Myocytes, Cardiac, Cells, Cultured (PMID 23416167)
- TRPM4 protein affects the reaction [9-phenanthrol affects action potential], in Heart Atria (PMID 23954346)
- TRPM4 protein affects the reaction [9-phenanthrol affects action potential], in Heart Atria, Myocytes, Cardiac, Cells, Cultured (PMID 23416167)
- 9-phenanthrol results in increased calcium channel activity, in Neurons, Cell Line, Tumor (PMID 30114691)
- 9-phenanthrol affects calcium-mediated signaling, in Kidney Tubules, Collecting, Cell Line, Transformed (PMID 27956381)
- [9-phenanthrol co-treated with Imiquimod] results in increased cell migration, in Lymph Nodes, Antigen-Presenting Cells (PMID 28823644)
- 9-phenanthrol results in increased cell migration, in Lymph Nodes, Antigen-Presenting Cells (PMID 28823644)
- 9-phenanthrol affects cellular calcium ion homeostasis, in Bone Marrow, Mast Cells, Cells, Cultured (PMID 28823644)
- 9-phenanthrol affects cellular calcium ion homeostasis, in Microglia, Cell Line, Transformed (PMID 27246103)
- 9-phenanthrol affects cellular calcium ion homeostasis, in Heart Atria, Myocytes, Cardiac, Cell Line, Transformed, Intracellular Space (PMID 23831210)
- [9-phenanthrol affects cellular calcium ion homeostasis] which results in decreased abundance of Calcium, in Bone Marrow, Mast Cells, Cells, Cultured, Endoplasmic Reticulum (PMID 28823644)
- [9-phenanthrol affects cellular calcium ion homeostasis] which results in increased abundance of Calcium, in Bone Marrow, Mast Cells, Cells, Cultured, Cytosol (PMID 28823644)
- [9-phenanthrol affects cellular calcium ion homeostasis] which results in increased abundance of Calcium, in Microglia, Cell Line, Transformed (PMID 27246103)
- [9-phenanthrol affects cellular calcium ion homeostasis] which results in increased abundance of Calcium, in Heart Atria, Myocytes, Cardiac, Cell Line, Transformed, Intracellular Space (PMID 23831210)
- 9-phenanthrol inhibits the reaction [[acyl-ghrelin affects cellular calcium ion homeostasis] which results in increased abundance of Calcium], in Hypothalamus, Neurons, Intracellular Space (PMID 28877214)
- 9-phenanthrol promotes the reaction [[Lipopolysaccharides affects cellular calcium ion homeostasis] which results in increased abundance of Calcium], in Microglia, Cell Line, Transformed, Intracellular Space (PMID 27246103)
- Thapsigargin inhibits the reaction [[9-phenanthrol affects cellular calcium ion homeostasis] which results in increased abundance of Calcium], in Bone Marrow, Mast Cells, Cells, Cultured, Cytosol (PMID 28823644)
- 9-phenanthrol inhibits the reaction [Glutamic Acid results in decreased cellular metabolic process], in Hippocampus, Neurons, Cell Line, Transformed (PMID 25047048)
- 9-phenanthrol results in decreased cellular metabolic process, in Embryo, Mammalian, Kidney, Cell Line, Transformed, Extracellular Space (PMID 34335274)
- [Calcium co-treated with 9-phenanthrol] results in increased cellular metabolic process, in Embryo, Mammalian, Kidney, Cell Line, Transformed, Intracellular Space (PMID 34335274)
- 9-phenanthrol affects channel activity, in Pyramidal Cells (PMID 33994959)
- 9-phenanthrol results in decreased channel activity, in Heart Atria, Myocytes, Cardiac, Cell Line, Transformed (PMID 23831210)
- 9-phenanthrol affects heart contraction, in Heart Atria (PMID 23954346)
- TRPM4 protein affects the reaction [9-phenanthrol affects heart contraction], in Heart (PMID 23954346)
- 9-phenanthrol results in increased mast cell degranulation, in Bone Marrow, Mast Cells, Cells, Cultured (PMID 28823644)
- 9-phenanthrol results in increased mast cell degranulation, in Dermis, Mast Cells (PMID 28823644)
- Imiquimod promotes the reaction [9-phenanthrol results in increased mast cell degranulation], in Dermis, Mast Cells (PMID 28823644)
- TRAM 34 inhibits the reaction [9-phenanthrol results in increased mast cell degranulation], in Bone Marrow, Mast Cells, Cells, Cultured (PMID 28823644)
- [9-phenanthrol co-treated with Meglumine] inhibits the reaction [Sodium Azide results in increased membrane depolarization], in Cerebral Cortex, Pyramidal Cells, Cells, Cultured (PMID 28876976)
- 9-phenanthrol results in increased mitochondrial depolarization, in Heart Atria, Myocytes, Cardiac, Cell Line, Transformed, Mitochondria (PMID 23831210)
- 9-phenanthrol inhibits the reaction [Calcium results in increased monoatomic cation channel activity], in Kidney Tubules, Collecting, Epithelium, Cell Line, Cilia (PMID 26290373)
- 9-phenanthrol inhibits the reaction [Calcium results in increased monoatomic cation channel activity], in Kidney Tubules, Collecting, Epithelium, Cell Line (PMID 26290373)
- 9-phenanthrol inhibits the reaction [Sodium Azide results in increased neuron death], in Cerebral Cortex, Pyramidal Cells, Cells, Cultured (PMID 28876976)
- 9-phenanthrol inhibits the reaction [[Lipopolysaccharides affects reactive nitrogen species metabolic process] which results in increased abundance of Nitrites], in Microglia, Cell Line, Transformed (PMID 27246103)
- 9-phenanthrol affects regulation of resting membrane potential, in Urinary Bladder, Muscle, Smooth (PMID 30518701)
- 9-phenanthrol affects regulation of resting membrane potential, in Ileum, Muscle, Smooth (PMID 30518701)
- 9-phenanthrol inhibits the reaction [Carbachol results in increased smooth muscle contraction], in Urinary Bladder, Muscle, Smooth (PMID 30518701)
- 9-phenanthrol affects voltage-gated monoatomic ion channel activity, in Locus Coeruleus (PMID 34732535)
- 9-phenanthrol affects voltage-gated monoatomic ion channel activity, in Suprachiasmatic Nucleus (PMID 34732535)
